Src-ZNRF1 axis controls TLR3 trafficking (Human)
Organism: Homo sapiens
Type: Gene Ontology causal activity model

Activities:
1. pattern recognition receptor activity, enabled by TLR3 [direct assay: PMID 16720699]
   input: TICAM1 [PMID 12471095]
   occurs in: endosome membrane [PMID 37158982]
   part of: toll-like receptor 3 signaling pathway [PMID 18172197]
   directly positively regulates (+) step 2 (TICAM1 molecular adaptor activity) [direct assay: PMID 16720699]
   indirectly positively regulates (+) step 3 (SRC protein tyrosine kinase activity) [direct assay: PMID 16720699]

2. molecular adaptor activity, enabled by TICAM1 [direct assay: PMID 12471095]
   occurs in: endosome membrane [PMID 18222170]
   part of: toll-like receptor 3 signaling pathway [PMID 12471095]

3. protein tyrosine kinase activity, enabled by SRC [direct assay: PMID 16441665]
   input: ZNRF1 [PMID 37158982]
   occurs in: cytoplasm [PMID 16441665]
   part of: regulation of toll-like receptor 3 signaling pathway [PMID 37158982]
   directly positively regulates (+) step 4 (ZNRF1 ubiquitin protein ligase activity) [direct assay: PMID 16441665]

4. ubiquitin protein ligase activity, enabled by ZNRF1 [direct assay: PMID 37158982]
   input: TLR3 [PMID 37158982]
   occurs in: cytoplasm [PMID 22797923]
   part of: proteasome-mediated ubiquitin-dependent protein catabolic process [GO_REF:0000024]
   indirectly negatively regulates (-) step 1 (TLR3 pattern recognition receptor activity) [direct assay: PMID 37158982]

Gene products: SRC, TICAM1, TLR3, ZNRF1